Classical antibody-mediated complement activation

Organism: Homo sapiens
Source: Reactome R-HSA-173623; GO: complement activation, classical pathway (GO:0006958)

Part of: Creation of C4 and C2 activators

C1, the first component of complement is a complex containing three protein species, C1q, C1r, and C1s. C1q is assembled from six identical subunits each of which consists of three homologous chains (A, B, and C). These chains form a globular domain at the C-terminus, followed by the "neck" and a coil in the "stalk." The six subunits are held together by the collagenous stalk parts (giving rise to the comparison of C1q with a "bunch of six tulips"). The stalks also interact with the [C1s:C1r:C1r:C1s] tetramer assembled in a linear chain. Binding of an antigen to an antibody of the IgM or IgG class induces a conformational change in the Fc domain of the antibody that allows it to bind to the C1q component of C1. C1 activation requires interaction with two separate Fc domains, so pentavalent IgM antibody is far more efficient at complement activation than IgG antibody. Antibody binding results in a conformational change in the C1r component of the C1 complex and a proteolytic cleavage of C1r, activating it. Active C1r then cleaves and activates the C1s component of the C1 complex (Muller-Eberhard 1988).
References, PMID: 12788922, 3052276, 9777414

Steps in order:

(1) Activation of C1r
C1 activation requires interaction with two separate Fc domains, so pentavalent IgM antibody is far more efficient at complement activation than IgG antibody (Muller-Eberhard and Kunkel 1961). Antibody binding results in a conformational change in the C1r component of the C1 complex and a proteolytic cleavage of C1r, activating it (Ziccardi and Cooper 1976). This reaction is irreversible under physiological conditions.
Reaction: Antigen:IgG:C1Q:2xC1R:2xC1S -> Antigen:IgG:C1 with activated C1R
Takes place in: plasma membrane
Catalyst: Antigen:IgG:C1Q:2xC1R:2xC1S, serine-type endopeptidase activity (active unit: C1R(18-705)) (EC 3.4.21.-)
Activated by: C-reactive protein pentamer:phosphocholine:C1Q [extracellular region]
Where:
  Antigen:IgG:C1Q:2xC1R:2xC1S = complex of C1Q:2xC1R:2xC1S, Antigen:IgG
  C1Q:2xC1R:2xC1S = complex of 2xC1R:2xC1S, C1Q
  2xC1R:2xC1S = complex of 2 C1S(16-688), 2 C1R(18-705)
  C1Q = complex of 6 C1Q subunit (C1QA:C1QB:C1QC heterotrimer)
  C1Q subunit (C1QA:C1QB:C1QC heterotrimer) = complex of C1QA, C1QC, C1QB
  Antigen:IgG = complex of IgG, Antigen
  IgG = complex of 2 Ig Antibody Light Chain, 2 IgG Heavy Chain
  Ig Antibody Light Chain = any of Ig Kappa, Ig Lambda
  Ig Kappa = complex of Ig Kappa Light Chain V Region, IGKC
  Ig Kappa Light Chain V Region = any of IGKV4-1, IGKV1-5, IGLV(23-?), IGKV A18 (IGKV2-29), Ig kappa chain V region EV15 (IGKV5-2), Ig kappa chain V-I region AG (IGKV1D-33), Ig kappa chain V-I region AU (IGKV1D-33), Ig kappa chain V-I region BAN (IGKV1-16), Ig kappa chain V-I region DEE (IGKV1D-39), Ig kappa chain V-I region Daudi (IGKV1D-39), Ig kappa chain V-I region Gal (IGKV1-17), Ig kappa chain V-I region HK101 (IGKV1D-16), Ig kappa chain V-I region Wes (IGKV1D-12), Ig kappa chain V-II region Cum (IGKV2D-40), Ig kappa chain V-II region FR (IGKV2D-28), Ig kappa chain V-II region RPMI 6410 (IGKV2-30), Ig kappa chain V-III region B6 (IGKV3-20), Ig kappa chain V-III region POM (IGKV3-15), Ig kappa chain V-III region VG (IGKV3-11), IGHV1-2, IGKV1-12, IGKV2-28 (IGKV2D-28), IGKV2D-30, IGKV3D-20
  Ig Lambda = complex of Ig Lambda C region, Ig Lambda Light Chain V Region
  Ig Lambda C region = any of IGLC1, IGLC2, IGLC3, IGLC6, IGLC7
  Ig Lambda Light Chain V Region = any of IGLV8-61(1-?), IGLV4-3, IGLV1-36(1-?), IGLV2-18(1-?), IGLV2-33(1-?), IGLV3-16(1-?), IGLV5-37(1-?), IGLV1-40(1-?), IGLV1-44(1-?), IGLV3-22(1-?), IGLV7-43(1-?), IGLV5-45(1-?), IGLV4-60(1-?), IGLV10-54(1-?), IGLV2-11(1-?), IGLV2-23(1-?), IGLV3-25(1-?), IGLV3-27(1-?), IGLV3-12(1-?), IGLV7-46(1-?), IGLV11-55(1-?), IGLV4-69(1-?), Ig lambda chain V region 4A (IGLV7-43), Ig lambda chain V-I region HA (IGLV1-47), Ig lambda chain V-I region NEW (IGLV1-51), Ig lambda chain V-I region NEWM (IGLV1-40), Ig lambda chain V-I region VOR (IGLV1-44), Ig lambda chain V-II region BOH (IGLV2-11), Ig lambda chain V-II region MGC (IGLV2-8), Ig lambda chain V-II region NEI (IGLV2-23), Ig lambda chain V-II region TOG (IGLV2-14), Ig lambda chain V-III region LOI (IGLV3-21), Ig lambda chain V-III region SH (IGLV3-19), Ig lambda chain V-IV region Bau (IGLV3-1), Ig lambda chain V-IV region Hil (IGLV3-25), Ig lambda chain V-IV region Kern (IGLV3-27), Ig lambda chain V-VI region AR (IGLV6-57)
  IgG Heavy Chain = complex of Ig Heavy Chain V Region, IgG C region
  Ig Heavy Chain V Region = any of IgH heavy chain V-III region VH26 precursor (IGHV3-23), IGHV7-81(1-?), IGHV(1-?), Ig heavy chain V-I region EU (IGHV1-69), Ig heavy chain V-I region HG3 (IGHV1-46), Ig heavy chain V-II region MCE (IGHV2-5), Ig heavy chain V-II region NEWM (IGHV4-59), Ig heavy chain V-II region OU (IGHV2-70), Ig heavy chain V-II region WAH (IGHV4-39), Ig heavy chain V-III region BRO (IGHV3-13), Ig heavy chain V-III region BUT (IGHV3-53), Ig heavy chain V-III region CAM (IGHV3-30), Ig heavy chain V-III region DOB (IGHV3-9), Ig heavy chain V-III region JON (IGHV3-7), Ig heavy chain V-III region KOL (IGHV3-33), Ig heavy chain V-III region TRO (IGHV3-11), Ig heavy chain V-III region WEA (IGHV3-48), Ig heavy chain V-II region ARH-77 (IGHV4-34), IGHV1-2
  IgG C region = any of IGHG1, IGHG2, IGHG3, IGHG4
  Antigen:IgG:C1 with activated C1R = complex of Antigen:IgG, C1 with activated C1R
  C1 with activated C1R = complex of 2x Activated C1R:2xC1S, C1Q
  2x Activated C1R:2xC1S = complex of 2 Activated C1R, 2 C1S(16-688)
  Activated C1R = complex of C1R(18-463), C1R(464-705)
  C-reactive protein pentamer:phosphocholine:C1Q = complex of C-reactive protein pentamer:phosphocholine, C1Q
  C-reactive protein pentamer:phosphocholine = complex of 5 PCho, C-reactive protein homopentamer
  PCho = phosphocholines
  C-reactive protein homopentamer = complex of 10 Ca2+, 5 CRP(19-224)
References, PMID: 1249422, 13726743
Leads to: step 2

(2) Activation of C1s
In this irreversible reaction, the activated C1r subunit of the C1:antibody:antigen complex cleaves the C1s subunit of the complex, activating it in turn (Ziccardi and Cooper 1976). The resulting complex is a C4 activator.
Reaction: Antigen:IgG:C1 with activated C1R -> Antigen:IgG:C1 with activated C1R, C1S
Takes place in: plasma membrane
Catalyst: Antigen:IgG:C1 with activated C1R, serine-type endopeptidase activity (active unit: Activated C1R) (EC 3.4.21.-)
Where:
  Antigen:IgG:C1 with activated C1R, C1S = complex of C1 with activated C1R, C1S, Antigen:IgG
  C1 with activated C1R, C1S = complex of C1Q, 2x Activated C1R:2x Activated C1S
  2x Activated C1R:2x Activated C1S = complex of 2 Activated C1S, 2 Activated C1R
  Activated C1S = complex of C1S(16-426), C1S(427-688)
References, PMID: 814163
Leads on, in another pathway, to: C1-Inh binds Antigen: antibody: C1 complex activated C1r, C1s (in Regulation of Complement cascade); Conversion of C4 into C4a and C4b (in Initial triggering of complement)

Genes (85): C1QA, C1QB, C1QC, C1R, C1S, CRP, IGHG1, IGHG2, IGHG3, IGHG4, IGHV, IGHV1-2, IGHV1-46, IGHV1-69, IGHV2-5, IGHV2-70, IGHV3-11, IGHV3-13, IGHV3-23, IGHV3-30, IGHV3-33, IGHV3-48, IGHV3-53, IGHV3-7, IGHV3-9, IGHV4-34, IGHV4-39, IGHV4-59, IGHV7-81, IGKC, IGKV1-12, IGKV1-16, IGKV1-17, IGKV1-5, IGKV1D-12, IGKV1D-16, IGKV1D-33, IGKV1D-39, IGKV2-29, IGKV2-30, IGKV2D-28, IGKV2D-30, IGKV2D-40, IGKV3-11, IGKV3-15, IGKV3-20, IGKV3D-20, IGKV4-1, IGKV5-2, IGLC1, IGLC2, IGLC3, IGLC6, IGLC7, IGLV, IGLV1-36, IGLV1-40, IGLV1-44, IGLV1-47, IGLV1-51, IGLV10-54, IGLV11-55, IGLV2-11, IGLV2-14, IGLV2-18, IGLV2-23, IGLV2-33, IGLV2-8, IGLV3-1, IGLV3-12, IGLV3-16, IGLV3-19, IGLV3-21, IGLV3-22, IGLV3-25, IGLV3-27, IGLV4-3, IGLV4-60, IGLV4-69, IGLV5-37, IGLV5-45, IGLV6-57, IGLV7-43, IGLV7-46, IGLV8-61